One subsystem of OptFlux repository model iOD907, a genome-scale metabolic model of Kluyveromyces lactis NRRL Y-1140: 17 reactions and 5 genes.

1. R06866 C4 (3-Hexaprenyl-4-hydroxy-5-methoxybenzoate<=>2-Hexaprenyl-6-methoxyphenol+CO2)
   C05313 3-Hexaprenyl-4-hydroxy-5-methoxybenzoate <-> C05802 2-Hexaprenyl-6-methoxyphenol + C00011 CO2  (mitochondrial)

2. R04982 C4 (2-Hexaprenyl-6-methoxyphenol+Oxygen=>2-Hexaprenyl-6-methoxy-1,4-benzoquinone+H2O)
   C00007 Oxygen + C05802 2-Hexaprenyl-6-methoxyphenol -> C00001 H2O + C05803 2-Hexaprenyl-6-methoxy-1,4-benzoquinone  (mitochondrial)

3. R08772 C4 (3-Polyprenyl-4-hydroxy-5-methoxybenzoate<=>2-Polyprenyl-6-methoxyphenol+CO2)
   C17559 3-Polyprenyl-4-hydroxy-5-methoxybenzoate C13H16O4(C5H8)n <-> C17552 2-Polyprenyl-6-methoxyphenol C12H16O2(C5H8)n + C00011 CO2  (mitochondrial)

4. R08769 C4 (2-Polyprenyl-6-hydroxyphenol+S-Adenosyl-L-methionine<=>2-Polyprenyl-6-methoxyphenol+S-Adenosyl-L-homocysteine), EC 2.1.1.222
   C17551 2-Polyprenyl-6-hydroxyphenol C11H14O2(C5H8)n + C00019 S-Adenosyl-L-methionine <-> C17552 2-Polyprenyl-6-methoxyphenol C12H16O2(C5H8)n + C00021 S-Adenosyl-L-homocysteine  (mitochondrial)
   Genes: COQ3_KLULA_KLLA0C03630g

5. R08773 C4 (2-Polyprenyl-6-methoxyphenol+Oxygen=>2-Polyprenyl-6-methoxy-1,4-benzoquinone+H2O)
   C00007 Oxygen + C17552 2-Polyprenyl-6-methoxyphenol C12H16O2(C5H8)n -> C00001 H2O + C17560 2-Polyprenyl-6-methoxy-1,4-benzoquinone C12H14O3(C5H8)n  (mitochondrial)

6. R08774 C4 (2-Polyprenyl-6-methoxy-1,4-benzoquinone+S-Adenosyl-L-methionine=>2-Polyprenyl-3-methyl-6-methoxy-1,4-benzoquinone+S-Adenosyl-L-homocysteine), EC 2.1.1.201
   C17560 2-Polyprenyl-6-methoxy-1,4-benzoquinone C12H14O3(C5H8)n + C00019 S-Adenosyl-L-methionine -> C17561 2-Polyprenyl-3-methyl-6-methoxy-1,4-benzoquinone C13H16O3(C5H8)n + C00021 S-Adenosyl-L-homocysteine  (mitochondrial)
   Genes: COQ5_KLULA_KLLA0D01771g

7. R08775 C4 (2-Polyprenyl-3-methyl-6-methoxy-1,4-benzoquinone+Oxygen+NADPH+H+=>2-Polyprenyl-3-methyl-5-hydroxy-6-methoxy-1,4-benzoquinone+NADP++H2O)
   C00005 NADPH + C17561 2-Polyprenyl-3-methyl-6-methoxy-1,4-benzoquinone C13H16O3(C5H8)n + C00007 Oxygen + C00080 H+ -> C00001 H2O + C00006 NADP+ + C17562 2-Polyprenyl-3-methyl-5-hydroxy-6-methoxy-1,4-benzoquinone C13H16O4(C5H8)n  (mitochondrial)

8. R08781 C4 (2-Polyprenyl-3-methyl-5-hydroxy-6-methoxy-1,4-benzoquinone+S-Adenosyl-L-methionine=>Ubiquinone+S-Adenosyl-L-homocysteine), EC 2.1.1.114, 2.1.1.64
   C17562 2-Polyprenyl-3-methyl-5-hydroxy-6-methoxy-1,4-benzoquinone C13H16O4(C5H8)n + C00019 S-Adenosyl-L-methionine -> C00399 Ubiquinone C14H18O4(C5H8)n + C00021 S-Adenosyl-L-homocysteine  (mitochondrial)
   Genes: COQ3_KLULA_KLLA0C03630g

9. R03816 C4 (Phylloquinone+NADH+H+<=>Phylloquinol+NAD+), EC 1.6.5.2
   C02059 Phylloquinone + C00004 NADH + C00080 H+ <-> C00003 NAD+ + C03313 Phylloquinol  (mitochondrial)
   Genes: NDE1_KLLA0E21891g or NDE2_KLLA0A08316g

10. R02964 C4 (Menaquinone+H++NADH<=>Menaquinol+NAD+), EC 1.6.5.2
   C00004 NADH + C00828 Menaquinone C16H16O2(C5H8)n + C00080 H+ <-> C00003 NAD+ + C05819 Menaquinol C16H18O2(C5H8)n  (mitochondrial)
   Genes: NDE1_KLLA0E21891g or NDE2_KLLA0A08316g

11. R04984 C4 (2-Hexaprenyl-3-methyl-6-methoxy-1,4-benzoquinone+Oxygen+NADPH+H+=>2-Hexaprenyl-3-methyl-5-hydroxy-6-methoxy-1,4-benzoquinone+NADP++H2O)
   C00005 NADPH + C00007 Oxygen + C00080 H+ + C05804 2-Hexaprenyl-3-methyl-6-methoxy-1,4-benzoquinone -> C00001 H2O + C00006 NADP+ + C05805 2-Hexaprenyl-3-methyl-5-hydroxy-6-methoxy-1,4-benzoquinone  (mitochondrial)

12. R07273 C4 (all-trans-Nonaprenyldiphosphate+4-Hydroxybenzoate=>Diphosphate+3-Nonaprenyl-4-hydroxybenzoate), EC 2.5.1.39
   C04145_all-trans-Nonaprenyl diphosphate_C45H76O7P2 + C00156 4-Hydroxybenzoate -> C00013 Diphosphate + C03885 3-Nonaprenyl-4-hydroxybenzoate  (mitochondrial)
   Genes: COQ2_KLULA_KLLA0F10307g

13. R05000 C4 (all-trans-Polyprenyldiphosphate+4-Hydroxybenzoate=>4-Hydroxy-3-polyprenylbenzoate+Diphosphate), EC 2.5.1.39
   C00156 4-Hydroxybenzoate + C05847_all-trans-Polyprenyl diphosphate_C5H12O7P2(C5H8)n -> C00013 Diphosphate + C05848 4-Hydroxy-3-polyprenylbenzoate C12H14O3(C5H8)n  (mitochondrial)
   Genes: COQ2_KLULA_KLLA0F10307g

14. R08770 C4 (4-Hydroxy-3-polyprenylbenzoate+Oxygen<=>3-Polyprenyl-4,5-dihydroxybenzoate)
   C00007 Oxygen + 2 C05848 4-Hydroxy-3-polyprenylbenzoate C12H14O3(C5H8)n <-> 2 C17554 3-Polyprenyl-4,5-dihydroxybenzoate C12H14O4(C5H8)n  (mitochondrial)

15. R08771 C4 (3-Polyprenyl-4,5-dihydroxybenzoate+S-Adenosyl-L-methionine=>3-Polyprenyl-4-hydroxy-5-methoxybenzoate+S-Adenosyl-L-homocysteine), EC 2.1.1.114
   C17554 3-Polyprenyl-4,5-dihydroxybenzoate C12H14O4(C5H8)n + C00019 S-Adenosyl-L-methionine -> C17559 3-Polyprenyl-4-hydroxy-5-methoxybenzoate C13H16O4(C5H8)n + C00021 S-Adenosyl-L-homocysteine  (mitochondrial)
   Genes: COQ3_KLULA_KLLA0C03630g

16. R05616 C4 (all-trans-Hexaprenyldiphosphate+4-Hydroxybenzoate=>3-Hexaprenyl-4-hydroxybenzoate+Diphosphate), EC 2.5.1.39
   C00156 4-Hydroxybenzoate + C01230_all-trans-Hexaprenyl diphosphate_C30H52O7P2 -> C00013 Diphosphate + C13425 3-Hexaprenyl-4-hydroxybenzoate  (mitochondrial)
   Genes: COQ2_KLULA_KLLA0F10307g

17. R06865 C4 (3-Hexaprenyl-4-hydroxybenzoate+Oxygen<=>3-Hexaprenyl-4,5-dihydroxybenzoate)
   C00007 Oxygen + 2 C13425 3-Hexaprenyl-4-hydroxybenzoate <-> 2 C05200 3-Hexaprenyl-4,5-dihydroxybenzoate  (mitochondrial)

Genes: COQ3_KLULA_KLLA0C03630g, NDE1_KLLA0E21891g, NDE2_KLLA0A08316g, COQ2_KLULA_KLLA0F10307g, COQ5_KLULA_KLLA0D01771g

Subsystem: Ubiquinone and other terpenoid-quinone biosynthesis